Reaction: L-proline + NH4(+) = L-ornithine
Mass and charge balanced.
Compounds:
- L-proline (MNXM114; chebi:60039), C5H9NO2, charge 0, SMILES O=C([O-])[C@@H]1CCC[NH2+]1
- NH4(+) (MNXM729302; chebi:28938), H4N, charge 1, SMILES [H][N+]([H])([H])[H]
- L-ornithine (MNXM741175; chebi:46911), C5H13N2O2, charge 1, SMILES [NH3+]CCC[C@H]([NH3+])C(=O)[O-]

The same reaction in each source database:
- BiGG: Ammonium + L-Proline = Ornithine
- BiGG: H+ + L-Proline + Ammonia = L Ornithine C5H13N2O2
- BiGG: H+ + Ammonium + L-Proline = Ornithine
- KEGG: L-Ornithine <=> L-Proline + Ammonia
- MetaCyc: L-ornithine => L-proline + ammonium
- Rhea: L-ornithine = L-proline + NH4(+)
- SABIO-RK: L-Ornithine = L-Proline + NH3
- ModelSEED: Ornithine = NH3 + L-Proline
- VMH: Ornithine => Ammonium + L-proline

Names: Ornithine cyclodeaminase; L-ornithine ammonia-lyase (cyclizing; L-proline-forming); L-Ornithine ammonia-lyase(cyclizing); L-ornithine ammonia-lyase (cyclizing; L-ornithine ammonia-lyase (cyclizing); L-ornithine ammonia-lyase (cyclizing, L-proline-forming); L-proline-forming); R00671; ornithine cyclase; ornithine cyclase (deaminating); ornithine cyclodeaminase; ORNITHINE-CYCLODEAMINASE-RXN.c
EC numbers: 4.3.1.12 (ornithine cyclodeaminase)
Source identifiers: BiGG ORNCD, BiGG ORNCD_1, BiGG ORNCD_2, KEGG R00671, MetaCyc ORNITHINE-CYCLODEAMINASE-RXN, Rhea 24368, SABIO-RK 1051, ModelSEED rxn00471, ModelSEED rxn20495, VMH ORNCD
MetaNetX MNXR102218
